# PTGIR
Type: protein
Organism: Homo sapiens
Identifier: P43119
Protein name: Prostacyclin receptor

Targets:
- PTGIR up-regulates the activity of GNAL by binding. PMID 31160049
- PTGIR up-regulates the activity of GNAQ by binding. PMID 31160049
- PTGIR up-regulates the activity of GNAS by binding. PMID 31160049